An enzyme

Reaction
D-iditol + NAD+ = D-sorbose + NADH + H+

Reactions in KEGG
D-Sorbitol + NAD+ <=> D-Fructose + NADH + H+ (R00875)
Xylitol + NAD+ <=> L-Xylulose + NADH + H+ (R05831)
L-Glucitol + NAD+ <=> L-Fructose + NADH + H+ (R08536)
D-Iditol + NAD+ <=> D-Sorbose + NADH + H+ (R02896)

Substrates
D-iditol; NAD+

Products
D-sorbose; NADH; H+

Pathways
Pentose and glucuronate interconversions (map00040)
Fructose and mannose metabolism (map00051)
Metabolic pathways (map01100)

Name of this enzyme: D-iditol 2-dehydrogenase
EC 1.1.1.15
Class: Oxidoreductases > Acting on the CH-OH group of donors > With NAD+ or NADP+ as acceptor
Systematic name: D-iditol:NAD+ 2-oxidoreductase
Also called: D-sorbitol dehydrogenase

Comment
Also converts xylitol into L-xylulose and L-glucitol into L-fructose.

History
EC 1.1.1.15 created 1961

References
SHAW DR. Polyol dehydrogenases.  3.  Galactitol dehydrogenase and D-iditol dehydrogenase. Biochem J 64:394-405 (1956) PMID:13373783
